Relations of Homo sapiens SMS in Recon X, through Pathway Commons
These relations were computed from reaction records, so a cited paper may support only one of the underlying steps.

SMS catalyses a step that follows the step catalysed by AMD1 [PMID 2460457, 7546290, 10029540, 11583147]; SRM [PMID 2069720, 2730590, 7546290, 8343131].
SMS catalyses a step that precedes the step catalysed by AOC3 [PMID 7040832, 7546290, 10047787]; MTAP [PMID 2543672, 2730590, 3091600, 6785752, 7546290, 8687427 and 2 more].
SMS controls consumption of S-adenosylmethioninaminium [PMID 2730590, 7546290]; spermidine(3+) [PMID 2730590, 7546290].
SMS controls production of 5'-S-methyl-5'-thioadenosine [PMID 2730590, 7546290]; spermine(4+) [PMID 2730590, 7546290].